Target: Equilibrative nucleoside transporter 1
Class: transporter
Family: SLC29 family
Genes: human SLC29A1; mouse Slc29a1; rat Slc29a1

Ligands:
Approved drug: dipyridamole (inhibitor, inhibition, non-selective; pKi 8.8; human; PMID 14634039)
Approved drug: ticagrelor (inhibitor, inhibition; pKi 7.3; human; PMID 24414167)
EOS-984 (inhibitor, inhibition; pIC50 7.7-9.0; human)
KF24345 (inhibitor, inhibition, non-selective; pKi 9.4; human; PMID 14634039)
NBTGR (inhibitor, inhibition, non-selective; pKi 9.3; human)
dilazep (inhibitor, inhibition, non-selective; pKi 9.0; human)
draflazine (inhibitor, inhibition, non-selective; pKi 9.6; human; PMID 10763851)
nitrobenzylmercaptopurine ribonucleoside (inhibitor, inhibition, non-selective; pKi 9.7; human)
[3H]nitrobenzylmercaptopurine ribonucleoside (non-selective; pKd 9.3; human)

Rank order of potency: adenosine < inosine < uridine < guanosine < cytidine < hypoxanthine < adenine < thymine (None)